A KEGG ortholog group

Functional classification:
  KEGG Orthology (KO) > Brite Hierarchies > Protein families: metabolism > Peptidases and inhibitors
  Peptidases and inhibitors > Peptidase inhibitors > Family I1: Kazal family

The ortholog described above: follistatin-related protein 4
KEGG ortholog K23914
Symbol: FSTL4

Genes in model organisms:
  Homo sapiens (human): FSTL4
  Mus musculus (house mouse): Fstl4
  Rattus norvegicus (rat): Fstl4
  Danio rerio (zebrafish): fstl4

References:
  Glusman G et al. An enigmatic fourth runt domain gene in the fugu genome: ancestral gene loss versus accelerated evolution. BMC Evol Biol 4:43 (2004) doi:10.1186/1471-2148-4-43
